Organism: Lactobacillus casei ATCC 334
Source: RegPrecise 3
Regulator type: RNA regulatory element
Size: 2 genes in 2 operons
Method: comparative genomics reconstruction; positions are relative to the first gene's start codon

Regulated operons:
Operon brnQ
  Element: ACTAAAAACGATGAG... at -356 (score 86.3)
  brnQ (LSEI_0248): Branched-chain amino acid transport system carrier protein
Operon valS
  Element: CTAATGCAATGATCA... at -291 (score 114.9)
  valS (LSEI_1251): Valyl-tRNA synthetase (EC 6.1.1.9)

Regulon: T-box(Val) regulon
Biological process: Amino acid metabolism
Effector: Val-tRNA
Regulator family: RF00230
Regulog: T-box(Val) - Lactobacillaceae
